Drug: Suplatast tosilate (JAN/INN)
KEGG drug D01423
Also called: Suplatast tosylate; IPD (TN)

Properties
- Formula: C16H26NO4S. C7H7O3S
- Exact mass: 499.1698
- Mol weight: 499.64

Efficacy
- Antiallergic, Antiasthmatic

Class
- Dermatological agent
- DG03243  Atopic dermatitis agent

Classification
- Therapeutic category of drugs in Japan > 4  Agents affecting cellular function > 44  Allergic agents > 449  Miscellaneous > 4490  Miscellaneous
- Drug groups > Dermatological agent > DG03243  Atopic dermatitis agent
- Drug classes > Dermatological agent > DG03243  Atopic dermatitis agent

Comment
- Th2 cytokine ( IL-4, IL-5 ) product inhibitor
- See patyway of Asthema
- Therapeutic category: 4490
- Product: D01423<JP>

Cross-references
- CAS: 94055-76-2
- PubChem: 7848486
- LigandBox: D01423
- NIKKAJI: J434.555J
